Pathway: N-glycan metabolism
Organism: Mus musculus (Mouse)

Class: Glycan metabolism

Member: Neutral alpha-glucosidase AB, gene Ganab, UniProt Q8BHN3, EC 3.2.1.207
  N(4)-(alpha-D-Glc-(1->3)-alpha-D-Man-(1->2)-alpha-D-Man-(1->2)-alpha-D-Man-(1->3)-[alpha-D-Man-(1->2)-alpha-D-Man-(1->3)-[alpha-D-Man-(1->2)-alpha-D-Man-(1->6)]-alpha-D-Man-(1->6)]-beta-D-Man-(1->4)-beta-D-GlcNAc-(1->4)-beta-D-GlcNAc)-L-asparaginyl-[protein] + H2O = N(4)-(alpha-D-Man-(1->2)-alpha-D-Man-(1->2)-alpha-D-Man-(1->3)-[alpha-D-Man-(1->2)-alpha-D-Man-(1->3)-[alpha-D-Man-(1->2)-alpha-D-Man-(1->6)]-alpha-D-Man-(1->6)]-beta-D-Man-(1->4)-beta-D-GlcNAc-(1->4)-beta-D-GlcNAc)-L-asparaginyl-[protein] (N-glucan mannose isomer 9A1,2,3B1,2,3) + beta-D-glucose [RHEA:56000] PMID:27462106
  N(4)-(alpha-D-Glc-(1->3)-alpha-D-Glc-(1->3)-alpha-D-Man-(1->2)-alpha-D-Man-(1->2)-alpha-D-Man-(1->3)-[alpha-D-Man-(1->2)-alpha-D-Man-(1->3)-[alpha-D-Man-(1->2)-alpha-D-Man-(1->6)]-alpha-D-Man-(1->6)]-beta-D-Man-(1->4)-beta-D-GlcNAc-(1->4)-beta-D-GlcNAc)-L-asparaginyl-[protein] + H2O = N(4)-(alpha-D-Glc-(1->3)-alpha-D-Man-(1->2)-alpha-D-Man-(1->2)-alpha-D-Man-(1->3)-[alpha-D-Man-(1->2)-alpha-D-Man-(1->3)-[alpha-D-Man-(1->2)-alpha-D-Man-(1->6)]-alpha-D-Man-(1->6)]-beta-D-Man-(1->4)-beta-D-GlcNAc-(1->4)-beta-D-GlcNAc)-L-asparaginyl-[protein] + beta-D-glucose [RHEA:55996] PMID:27462106
  Location: Endoplasmic reticulum. Golgi apparatus. Melanosome
  Function: Catalytic subunit of glucosidase II that cleaves sequentially the 2 innermost alpha-1,3-linked glucose residues from the Glc(2)Man(9)GlcNAc(2) oligosaccharide precursor of immature glycoproteins (PubMed:27462106). Required for PKD1/Polycystin-1 and PKD2/Polycystin-2 maturation and localization to the cell surface and cilia (PubMed:28375157).
  Evidence for the pathway: experimental (PMID:27462106)
Member: Glucosidase 2 subunit beta, gene Prkcsh, UniProt O08795
  Location: Endoplasmic reticulum
  Function: Regulatory subunit of glucosidase II that cleaves sequentially the 2 innermost alpha-1,3-linked glucose residues from the Glc(2)Man(9)GlcNAc(2) oligosaccharide precursor of immature glycoproteins (PubMed:27462106, PubMed:9148925). Required for efficient PKD1/Polycystin-1 biogenesis and trafficking to the plasma membrane of the primary cilia (PubMed:21685914).
  Evidence for the pathway: experimental (PMID:27462106)
